Reaction: H2O + Cholesteryl linoleate <-> Cholesterol + Linoleate (SABIO-RK)
MetaNetX Reaction: MNXR130922

Streptomyces sp.: sterol esterase (EC 3.1.1.13), che (Q2AAT6). Source: Novel cholesterol esterase secreted by Streptomyces persists during aqueous long-term storage (PMID 16503286).
  H2O + Cholesteryl linoleate => Cholesterol + Linoleate; activated by Triton X-100; pH 7, 37 °C; kcat/Km(Cholesteryl linoleate) 3.47e+05 M^-1 s^-1, concentration(Triton X-100) 3.33 mg/ml, concentration(Cholesteryl linoleate) 0 to 0.0002 M, Km(Cholesteryl linoleate) 9e-05 M, kcat 31.2 s^-1